A KEGG ortholog group

Functional classification
* KEGG Orthology (KO) > Not Included in Pathway or Brite > Unclassified: genetic information processing > Viral proteins

Name of this ortholog: Intestiviridae DNA replication ATP-dependent helicase
KEGG ortholog K26883
